Chloroquine
Anas platyrhynchos, Comparative Toxicogenomics Database, MeSH D002738

Chloroquine results in increased expression of protein:
- DDIT3 (PMID 35588787)

Interactions in context:
- Chloroquine promotes the reaction [Vanadates results in increased expression of ATF4 mRNA] (PMID 35588787)
- Chloroquine promotes the reaction [Vanadates results in increased expression of DDIT3 protein] (PMID 35588787)
- Chloroquine promotes the reaction [Vanadates results in increased expression of EIF2AK3 mRNA] (PMID 35588787)
- Chloroquine promotes the reaction [Vanadates results in increased phosphorylation of EIF2AK3 protein] (PMID 35588787)
- Chloroquine promotes the reaction [Vanadates results in increased expression of HSPA5 protein] (PMID 35588787)
- Chloroquine promotes the reaction [Vanadates results in increased lipidation of MAP1LC3B protein] (PMID 35588787)
- Chloroquine inhibits the reaction [Vanadates results in decreased expression of SQSTM1 protein] (PMID 35588787)

Effects on cell and tissue processes:
- Chloroquine promotes the reaction [Vanadates results in increased autophagosome assembly], in Kidney Tubules, Epithelial Cells, Cells, Cultured, Intracellular Space (PMID 35588787)
- Chloroquine promotes the reaction [[Vanadates affects cellular calcium ion homeostasis] which results in increased abundance of Calcium], in Kidney Tubules, Epithelial Cells, Cells, Cultured, Intracellular Space (PMID 35588787)
